Cephalosporin C biosynthesis in Amycolatopsis lactamdurans (Nocardia lactamdurans)

Class: Antibiotic biosynthesis

Member: Isopenicillin N epimerase, gene cefD, UniProt Q03046, EC 5.1.1.17
  isopenicillin N = penicillin N [RHEA:20033]
  Cofactors: pyridoxal 5'-phosphate
Member: Deacetoxycephalosporin C synthase, gene cefE, UniProt Q03047, EC 1.14.20.1
  penicillin N + 2-oxoglutarate + O2 = deacetoxycephalosporin C + succinate + CO2 + H2O [RHEA:20748]
  Cofactors: Fe cation, L-ascorbate
Member: Deacetoxycephalosporin C hydroxylase, gene cefF, UniProt P42219, EC 1.14.11.26
  deacetoxycephalosporin C + 2-oxoglutarate + O2 = deacetylcephalosporin C + succinate + CO2 [RHEA:16805]
  Cofactors: Fe cation
